Hippo pathway: a renewed insight in the craniofacial diseases and hard tissue remodeling
The Hippo pathway: a renewed insight in the craniofacial diseases and hard tissue remodeling. Jun Chen, et al. Int J Biol Sci. 2021;17(14):4060-4072. PMC8495397, F3

Regulation of Hippo pathway on inflammatory signals. YAP and TRAF6 synergistically inhibit the activation of downstream protein TAK1, thereby suppressing NF-κB signaling. YAP also interacts with TAK1 to inhibit downstream IKKα/β activation, thus inhibiting NF-κB signaling. TNF-α and IL-1β initiate YAP/TAZ degradation through Hippo signaling. Inhibitory IκBa expression induced by nuclear YAP/TAZ inhibits NF-κB response.

Candidate Homo sapiens genes, from OCR of the figure and alias matching: MYD88, TRAF6, RELA, MST1, LATS2, LATS1, IL13
